Possible Homo sapiens genes, matched automatically to the figure's text: PC, LCAT, LPCAT2

Caption: Schematic depiction of pathways detected in plasma MV by pathway analysis. Glycerophospholipid metabolism (a): relevant metabolites detected by metabolomics were involved in the enzymatic reaction catalyzed by lecithin-cholesterin acyl transferase (LCAT) and lysophosphatidylcholine acyltransferase (LPCAT).Changes in (a) were detected comparing the controls to all breast cancer patients and to the subgroup luminal B. Ether lipid metabolism (b): pathway analysis suggested involvement in the reaction catalyzed by LPCAT or phospholipase 2 when comparing metabolites of the control group to subgroup luminal B.
Paper: Metabolomic Profiling of Blood-Derived Microvesicles in Breast Cancer Patients. Judith Buentzel, et al. Int J Mol Sci. 2021 Dec;22(24):13540. PMC8707654, F6
Pathway figure: Metabolomic Profiling of Blood-Derived Microvesicles in Breast Cancer Patients
